(S)-3-Hydroxy-butanoyl-CoA = Crotonoyl-CoA + H2O ( Butanoate metabolism )

Organism: Homo sapiens
Source: INOH (Pathway Commons 12) MI0021683

Steps:

Step 1. Lyase process
(S)-3-Hydroxy-butanoyl-CoA <=> H2O + Crotonoyl-CoA
Location: cell
Catalyst: HADHA | EHHADH | ECHS1
Follows, from another pathway: NAD+ + (S)-3-Hydroxy-butanoyl-CoA = NADH + Acetoacetyl-CoA ( Butanoate metabolism ); Butanoyl-CoA + Acceptor = Crotonoyl-CoA + Reduced acceptor ( Butanoate metabolism )

Participating genes (3): ECHS1, EHHADH, HADHA